(2-ethylpyridin-4-yl)(imino)methanesulfinate (cpd33787) in ModelSEED biochemistry

formula C8H9N2O2S, charge -1, mass 198.239; SMILES CCc1cc(C(=N)S(=O)[O-])ccn1; InChIKey BDTNVHOFXWADHG-UHFFFAOYSA-M

Synonyms: (2-ethylpyridin-4-yl)(imino)methanesulfinic acid

MetaCyc CPD-19990

Formed in:
- NADPH + O2 + 1-(2-ethylpyridin-4-yl)-1-(oxo-?4-sulfanylidene)methanamine => H2O + NADP + (2-ethylpyridin-4-yl)(imino)methanesulfinate (rxn44000)
Consumed in:
- NADPH + O2 + 2 H+ + (2-ethylpyridin-4-yl)(imino)methanesulfinate => H2O + NADP + Sulfur dioxide + 2-ethyl-4-amidopyridine (rxn40591)